MNXR119891: acyl-lipid omega-3 desaturase (cytochrome b5)

Reaction: a [glycerolipid]-ricinoleate (MNXM147409) + 2 a reduced b-type cytochrome (MNXM726611) + O2 (MNXM735438) = a [glycerolipid]-densipolate (MNXM147944) + 2 an oxidized b-type cytochrome (MNXM726594) + 2 H2O (WATER)
Not balanced or not checked.
Compounds:
- a [glycerolipid]-ricinoleate (MNXM147409; metacycM:CPD-17396), C18H33O2*, charge 0, SMILES [*]C(=O)CCCCCCC/C=C\C[C@H](O)CCCCCC
- a reduced b-type cytochrome (MNXM726611; metacycM:Cytochromes-B-Reduced), C34H30FeN4O4*, charge -2, SMILES [*][Fe-2]123N4C5=CC6=[N+]1C(=CC1=C(C=C)C(C)=C(C=C7C(C)=C(CCC(=O)[O-])C(=[N+]72)C=C4C(CCC(=O)[O-])=C5C)N13)C(C)=C6C=C
- O2 (MNXM735438; chebi:15379), O2, charge 0, SMILES O=O
- a [glycerolipid]-densipolate (MNXM147944; metacycM:CPD-17397), C18H31O2*, charge 0, SMILES [*]C(=O)CCCCCCC/C=C\C[C@H](O)CC/C=C\CC
- an oxidized b-type cytochrome (MNXM726594; metacycM:Cytochromes-B-Oxidized), C34H30FeN4O4*, charge -1, SMILES [*][Fe-]123N4C5=CC6=[N+]1C(=CC1=C(C=C)C(C)=C(C=C7C(C)=C(CCC(=O)[O-])C(=[N+]72)C=C4C(CCC(=O)[O-])=C5C)N13)C(C)=C6C=C
- H2O (WATER; mnx:WATER), H2O, charge 0, SMILES [H]O[H]
EC numbers: 1.14.19.25 (acyl-lipid omega-3 desaturase (cytochrome b5))

The same reaction in each source database:
- MetaCyc RXN-16149: a [glycerolipid]-ricinoleate + dioxygen + 2 a ferrocytochrome b5 + 2 H+ => a [glycerolipid]-densipolate + 2 H2O + 2 a ferricytochrome b5
